Methane metabolism in Kluyveromyces lactis NRRL Y-1140
Subsystem of OptFlux repository model iOD907, a genome-scale metabolic model of Kluyveromyces lactis NRRL Y-1140. It holds 5 reactions and 9 genes.

- C00003 NAD+ + C14180 S-(Hydroxymethyl)glutathione <-> C00004 NADH + C00080 H+ + C01031 S-Formylglutathione in the mitochondrial. R06983 C4 (S-(Hydroxymethyl)glutathione+NAD+<=>S-Formylglutathione+NADH+H+) (EC 1.1.1.284), encoded by SFA1A_KLULA_KLLA0D12342g or SFA1B_KLULA_KLLA0D19929g. KEGG R06983.
- C00003 NAD+ + C14180 S-(Hydroxymethyl)glutathione <-> C00004 NADH + C00080 H+ + C01031 S-Formylglutathione in the cytoplasmic. R06983 C3 (S-(Hydroxymethyl)glutathione+NAD+<=>S-Formylglutathione+NADH+H+) (EC 1.1.1.284), encoded by SFA1A_KLULA_KLLA0D12342g or SFA1B_KLULA_KLLA0D19929g. KEGG R06983.
- C00005 NADPH + C00565 Trimethylamine + C00080 H+ + C00007 Oxygen <-> C00001 H2O + C00006 NADP+ + C01104_Trimethylamine N-oxide_C3H9NO in the cytoplasmic. R05623 C3 (Trimethylamine+NADPH+H++Oxygen<=>TrimethylamineN-oxide+NADP++H2O) (EC 1.14.13.148, 1.14.13.8), encoded by FMO1B_KLULA_KLLA0B14619g or FMO1C_KLULA_KLLA0F19470g or FMO1_KLULA_KLLA0A09229g or FMO2_KLULA_KLLA0D07414g. KEGG R05623.
- C00001 H2O + C01031 S-Formylglutathione -> C00058 Formate + C00051 Glutathione in the cytoplasmic. R00527 C3 (S-Formylglutathione+H2O=>Formate+Glutathione) (EC 3.1.2.12), encoded by SFGH_KLULA_KLLA0F01947g. KEGG R00527.
- C00027_Hydrogen peroxide_H2O2 + C00132 Methanol -> C00067 Formaldehyde + 2 C00001 H2O in the cytoplasmic. R00602 C3 (Methanol+Hydrogenperoxide=>Formaldehyde+2H2O) (EC 1.11.1.21, 1.11.1.6, 1.11.1.7), encoded by CTA1_KLULA_KLLA0D11660g or CTT1_KLULA_KLLA0D14685g. KEGG R00602.

Genes: FMO1B_KLULA_KLLA0B14619g, FMO1C_KLULA_KLLA0F19470g, FMO1_KLULA_KLLA0A09229g, FMO2_KLULA_KLLA0D07414g, SFA1A_KLULA_KLLA0D12342g, SFA1B_KLULA_KLLA0D19929g, CTA1_KLULA_KLLA0D11660g, CTT1_KLULA_KLLA0D14685g, SFGH_KLULA_KLLA0F01947g